EPOR: innate immunity interactions
Curated in InnateDB. Organism: Homo sapiens.

EPO physically associates with EPOR (physical association). x-ray crystallography, PMID 21889455